Larocque2014 - Metabolic reconstruction of Clostridium difficile pathogenic strain 630 (iMLTC806cdf) (BioModels MODEL1409240004): Nitrite metabolism
Organism: Clostridioides difficile 630
6 reactions.

reaction | equation | compartment | EC | gene rule | PMID
ferredoxin-nitrite reductase | 2 H2O + ammonia + 6 oxidized ferredoxin ⇌ 6 H+ + nitrite + 6 reduced ferredoxin | cytosol | 1.7.7.1 | - | -
ferredoxin-nitrate reductase | H2O + nitrite + 2 oxidized ferredoxin ⇌ 2 reduced ferredoxin + nitrate | cytosol | 1.7.7.2 | - | -
nitrate reductase | NAD+ + 3 H+ + nitrate → H2O + NADH + nitrite | cytosol | 1.7.99.4 | - | -
nitrite reductase [NADPH] | 3 H+ + 3 NADPH + nitrite → 2 H2O + ammonia + 3 NADP+ | cytosol | 1.7.1.4 | - | -
nitrite reductase [NADH] | 3 NADH + 3 H+ + nitrite → 2 H2O + 3 NAD+ + ammonia | cytosol | 1.7.1.4 | - | -
ammonia:NAD+ oxidoreductase | H2O + NAD+ + ammonia ⇌ NADH + H+ + Hydroxylamine | cytosol | 1.7.99.1 | - | -